bisphenol F (part 10 of 14)
Homo sapiens, Comparative Toxicogenomics Database, MeSH C000611646

- [INS protein co-treated with Dexamethasone co-treated with 1-Methyl-3-isobutylxanthine co-treated with Indomethacin co-treated with bisphenol F] results in increased expression of MTURN mRNA (PMID 28628672)
- [INS protein co-treated with Dexamethasone co-treated with 1-Methyl-3-isobutylxanthine co-treated with Indomethacin co-treated with bisphenol F] results in increased expression of MUL1 mRNA (PMID 28628672)
- [INS protein co-treated with Dexamethasone co-treated with 1-Methyl-3-isobutylxanthine co-treated with Indomethacin co-treated with bisphenol F] results in increased expression of MXRA5 mRNA (PMID 28628672)
- [INS protein co-treated with Dexamethasone co-treated with 1-Methyl-3-isobutylxanthine co-treated with Indomethacin co-treated with bisphenol F] results in increased expression of MXRA8 mRNA (PMID 28628672)
- [INS protein co-treated with Dexamethasone co-treated with 1-Methyl-3-isobutylxanthine co-treated with Indomethacin co-treated with bisphenol F] results in increased expression of MYEOV2 mRNA (PMID 28628672)
- [INS protein co-treated with Dexamethasone co-treated with 1-Methyl-3-isobutylxanthine co-treated with Indomethacin co-treated with bisphenol F] results in increased expression of MYO1D mRNA (PMID 28628672)
- [INS protein co-treated with Dexamethasone co-treated with 1-Methyl-3-isobutylxanthine co-treated with Indomethacin co-treated with bisphenol F] results in increased expression of NAB1 mRNA (PMID 28628672)
- [INS protein co-treated with Dexamethasone co-treated with 1-Methyl-3-isobutylxanthine co-treated with Indomethacin co-treated with bisphenol F] results in increased expression of NACC2 mRNA (PMID 28628672)
- [INS protein co-treated with Dexamethasone co-treated with 1-Methyl-3-isobutylxanthine co-treated with Indomethacin co-treated with bisphenol F] results in increased expression of NAP1L4 mRNA (PMID 28628672)
- [INS protein co-treated with Dexamethasone co-treated with 1-Methyl-3-isobutylxanthine co-treated with Indomethacin co-treated with bisphenol F] results in increased expression of NAPG mRNA (PMID 28628672)
- [INS protein co-treated with Dexamethasone co-treated with 1-Methyl-3-isobutylxanthine co-treated with Indomethacin co-treated with bisphenol F] results in increased expression of NCSTN mRNA (PMID 28628672)
- [INS protein co-treated with Dexamethasone co-treated with 1-Methyl-3-isobutylxanthine co-treated with Indomethacin co-treated with bisphenol F] results in increased expression of ND2 mRNA (PMID 28628672)
- [INS protein co-treated with Dexamethasone co-treated with 1-Methyl-3-isobutylxanthine co-treated with Indomethacin co-treated with bisphenol F] results in increased expression of ND5 mRNA (PMID 28628672)
- [INS protein co-treated with Dexamethasone co-treated with 1-Methyl-3-isobutylxanthine co-treated with Indomethacin co-treated with bisphenol F] results in increased expression of NDN mRNA (PMID 28628672)
- [INS protein co-treated with Dexamethasone co-treated with 1-Methyl-3-isobutylxanthine co-treated with Indomethacin co-treated with bisphenol F] results in increased expression of NDUFA3 mRNA (PMID 28628672)
- [INS protein co-treated with Dexamethasone co-treated with 1-Methyl-3-isobutylxanthine co-treated with Indomethacin co-treated with bisphenol F] results in increased expression of NDUFAF8 mRNA (PMID 28628672)
- [INS protein co-treated with Dexamethasone co-treated with 1-Methyl-3-isobutylxanthine co-treated with Indomethacin co-treated with bisphenol F] results in increased expression of NDUFB1 mRNA (PMID 28628672)
- [INS protein co-treated with Dexamethasone co-treated with 1-Methyl-3-isobutylxanthine co-treated with Indomethacin co-treated with bisphenol F] results in increased expression of NDUFB2 mRNA (PMID 28628672)
- [INS protein co-treated with Dexamethasone co-treated with 1-Methyl-3-isobutylxanthine co-treated with Indomethacin co-treated with bisphenol F] results in increased expression of NDUFC2 mRNA (PMID 28628672)
- [INS protein co-treated with Dexamethasone co-treated with 1-Methyl-3-isobutylxanthine co-treated with Indomethacin co-treated with bisphenol F] results in increased expression of NDUFS6 mRNA (PMID 28628672)
- [INS protein co-treated with Dexamethasone co-treated with 1-Methyl-3-isobutylxanthine co-treated with Indomethacin co-treated with bisphenol F] results in increased expression of NEDD8 mRNA (PMID 28628672)
- [INS protein co-treated with Dexamethasone co-treated with 1-Methyl-3-isobutylxanthine co-treated with Indomethacin co-treated with bisphenol F] results in increased expression of NFIA mRNA (PMID 28628672)
- [INS protein co-treated with Dexamethasone co-treated with 1-Methyl-3-isobutylxanthine co-treated with Indomethacin co-treated with bisphenol F] results in increased expression of NFKBIA mRNA (PMID 28628672)
- [INS protein co-treated with Dexamethasone co-treated with 1-Methyl-3-isobutylxanthine co-treated with Indomethacin co-treated with bisphenol F] results in increased expression of NFKBIB mRNA (PMID 28628672)
- [INS protein co-treated with Dexamethasone co-treated with 1-Methyl-3-isobutylxanthine co-treated with Indomethacin co-treated with bisphenol F] results in increased expression of NME3 mRNA (PMID 28628672)
- [INS protein co-treated with Dexamethasone co-treated with 1-Methyl-3-isobutylxanthine co-treated with Indomethacin co-treated with bisphenol F] results in increased expression of NOC2L mRNA (PMID 28628672)
- [INS protein co-treated with Dexamethasone co-treated with 1-Methyl-3-isobutylxanthine co-treated with Indomethacin co-treated with bisphenol F] results in increased expression of NONO mRNA (PMID 28628672)
- [INS protein co-treated with Dexamethasone co-treated with 1-Methyl-3-isobutylxanthine co-treated with Indomethacin co-treated with bisphenol F] results in increased expression of NPEPPS mRNA (PMID 28628672)
- [INS protein co-treated with Dexamethasone co-treated with 1-Methyl-3-isobutylxanthine co-treated with Indomethacin co-treated with bisphenol F] results in increased expression of NPR2 mRNA (PMID 28628672)
- [INS protein co-treated with Dexamethasone co-treated with 1-Methyl-3-isobutylxanthine co-treated with Indomethacin co-treated with bisphenol F] results in increased expression of NPTN mRNA (PMID 28628672)
- [INS protein co-treated with Dexamethasone co-treated with 1-Methyl-3-isobutylxanthine co-treated with Indomethacin co-treated with bisphenol F] results in increased expression of NPY4R mRNA (PMID 28628672)
- [INS protein co-treated with Dexamethasone co-treated with 1-Methyl-3-isobutylxanthine co-treated with Indomethacin co-treated with bisphenol F] results in increased expression of NRSN2 mRNA (PMID 28628672)
- [INS protein co-treated with Dexamethasone co-treated with 1-Methyl-3-isobutylxanthine co-treated with Indomethacin co-treated with bisphenol F] results in increased expression of NSD3 mRNA (PMID 28628672)
- [INS protein co-treated with Dexamethasone co-treated with 1-Methyl-3-isobutylxanthine co-treated with Indomethacin co-treated with bisphenol F] results in increased expression of NTHL1 mRNA (PMID 28628672)
- [INS protein co-treated with Dexamethasone co-treated with 1-Methyl-3-isobutylxanthine co-treated with Indomethacin co-treated with bisphenol F] results in increased expression of NTN1 mRNA (PMID 28628672)
- [INS protein co-treated with Dexamethasone co-treated with 1-Methyl-3-isobutylxanthine co-treated with Indomethacin co-treated with bisphenol F] results in increased expression of NTRK2 mRNA (PMID 28628672)
- [INS protein co-treated with Dexamethasone co-treated with 1-Methyl-3-isobutylxanthine co-treated with Indomethacin co-treated with bisphenol F] results in increased expression of NUDT3 mRNA (PMID 28628672)
- [INS protein co-treated with Dexamethasone co-treated with 1-Methyl-3-isobutylxanthine co-treated with Indomethacin co-treated with bisphenol F] results in increased expression of NUDT4 mRNA (PMID 28628672)
- [INS protein co-treated with Dexamethasone co-treated with 1-Methyl-3-isobutylxanthine co-treated with Indomethacin co-treated with bisphenol F] results in increased expression of NUP50 mRNA (PMID 28628672)
- [INS protein co-treated with Dexamethasone co-treated with 1-Methyl-3-isobutylxanthine co-treated with Indomethacin co-treated with bisphenol F] results in increased expression of NUP98 mRNA (PMID 28628672)
- [INS protein co-treated with Dexamethasone co-treated with 1-Methyl-3-isobutylxanthine co-treated with Indomethacin co-treated with bisphenol F] results in increased expression of OIP5-AS1 mRNA (PMID 28628672)
- [INS protein co-treated with Dexamethasone co-treated with 1-Methyl-3-isobutylxanthine co-treated with Indomethacin co-treated with bisphenol F] results in increased expression of OLFML1 mRNA (PMID 28628672)
- [INS protein co-treated with Dexamethasone co-treated with 1-Methyl-3-isobutylxanthine co-treated with Indomethacin co-treated with bisphenol F] results in increased expression of OLFML3 mRNA (PMID 28628672)
- [INS protein co-treated with Dexamethasone co-treated with 1-Methyl-3-isobutylxanthine co-treated with Indomethacin co-treated with bisphenol F] results in increased expression of OR7E13P mRNA (PMID 28628672)
- [INS protein co-treated with Dexamethasone co-treated with 1-Methyl-3-isobutylxanthine co-treated with Indomethacin co-treated with bisphenol F] results in increased expression of ORAI1 mRNA (PMID 28628672)
- [INS protein co-treated with Dexamethasone co-treated with 1-Methyl-3-isobutylxanthine co-treated with Indomethacin co-treated with bisphenol F] results in increased expression of OSER1 mRNA (PMID 28628672)
- [INS protein co-treated with Dexamethasone co-treated with 1-Methyl-3-isobutylxanthine co-treated with Indomethacin co-treated with bisphenol F] results in increased expression of OST4 mRNA (PMID 28628672)
- [INS protein co-treated with Dexamethasone co-treated with 1-Methyl-3-isobutylxanthine co-treated with Indomethacin co-treated with bisphenol F] results in increased expression of OTUB2 mRNA (PMID 28628672)
- [INS protein co-treated with Dexamethasone co-treated with 1-Methyl-3-isobutylxanthine co-treated with Indomethacin co-treated with bisphenol F] results in increased expression of PAIP2B mRNA (PMID 28628672)
- [INS protein co-treated with Dexamethasone co-treated with 1-Methyl-3-isobutylxanthine co-treated with Indomethacin co-treated with bisphenol F] results in increased expression of PALD1 mRNA (PMID 28628672)
- [INS protein co-treated with Dexamethasone co-treated with 1-Methyl-3-isobutylxanthine co-treated with Indomethacin co-treated with bisphenol F] results in increased expression of PAPOLG mRNA (PMID 28628672)
- [INS protein co-treated with Dexamethasone co-treated with 1-Methyl-3-isobutylxanthine co-treated with Indomethacin co-treated with bisphenol F] results in increased expression of PARN mRNA (PMID 28628672)
- [INS protein co-treated with Dexamethasone co-treated with 1-Methyl-3-isobutylxanthine co-treated with Indomethacin co-treated with bisphenol F] results in increased expression of PAX7 mRNA (PMID 28628672)
- [INS protein co-treated with Dexamethasone co-treated with 1-Methyl-3-isobutylxanthine co-treated with Indomethacin co-treated with bisphenol F] results in increased expression of PAXX mRNA (PMID 28628672)
- [INS protein co-treated with Dexamethasone co-treated with 1-Methyl-3-isobutylxanthine co-treated with Indomethacin co-treated with bisphenol F] results in increased expression of PBX3 mRNA (PMID 28628672)
- [INS protein co-treated with Dexamethasone co-treated with 1-Methyl-3-isobutylxanthine co-treated with Indomethacin co-treated with bisphenol F] results in increased expression of PDCL mRNA (PMID 28628672)
- [INS protein co-treated with Dexamethasone co-treated with 1-Methyl-3-isobutylxanthine co-treated with Indomethacin co-treated with bisphenol F] results in increased expression of PDGFA mRNA (PMID 28628672)
- [INS protein co-treated with Dexamethasone co-treated with 1-Methyl-3-isobutylxanthine co-treated with Indomethacin co-treated with bisphenol F] results in increased expression of PDGFRA mRNA (PMID 28628672)
- [INS protein co-treated with Dexamethasone co-treated with 1-Methyl-3-isobutylxanthine co-treated with Indomethacin co-treated with bisphenol F] results in increased expression of PDIA4 mRNA (PMID 28628672)
- [INS protein co-treated with Dexamethasone co-treated with 1-Methyl-3-isobutylxanthine co-treated with Indomethacin co-treated with bisphenol F] results in increased expression of PDLIM1 mRNA (PMID 28628672)
- [INS protein co-treated with Dexamethasone co-treated with 1-Methyl-3-isobutylxanthine co-treated with Indomethacin co-treated with bisphenol F] results in increased expression of PDPN mRNA (PMID 28628672)
- [INS protein co-treated with Dexamethasone co-treated with 1-Methyl-3-isobutylxanthine co-treated with Indomethacin co-treated with bisphenol F] results in increased expression of PEA15 mRNA (PMID 28628672)
- [INS protein co-treated with Dexamethasone co-treated with 1-Methyl-3-isobutylxanthine co-treated with Indomethacin co-treated with bisphenol F] results in increased expression of PEX13 mRNA (PMID 28628672)
- [INS protein co-treated with Dexamethasone co-treated with 1-Methyl-3-isobutylxanthine co-treated with Indomethacin co-treated with bisphenol F] results in increased expression of PFDN2 mRNA (PMID 28628672)
- [INS protein co-treated with Dexamethasone co-treated with 1-Methyl-3-isobutylxanthine co-treated with Indomethacin co-treated with bisphenol F] results in increased expression of PHF11 mRNA (PMID 28628672)
- [INS protein co-treated with Dexamethasone co-treated with 1-Methyl-3-isobutylxanthine co-treated with Indomethacin co-treated with bisphenol F] results in increased expression of PHF1 mRNA (PMID 28628672)
- [INS protein co-treated with Dexamethasone co-treated with 1-Methyl-3-isobutylxanthine co-treated with Indomethacin co-treated with bisphenol F] results in increased expression of PIGG mRNA (PMID 28628672)
- [INS protein co-treated with Dexamethasone co-treated with 1-Methyl-3-isobutylxanthine co-treated with Indomethacin co-treated with bisphenol F] results in increased expression of PIGQ mRNA (PMID 28628672)
- [INS protein co-treated with Dexamethasone co-treated with 1-Methyl-3-isobutylxanthine co-treated with Indomethacin co-treated with bisphenol F] results in increased expression of PIK3C3 mRNA (PMID 28628672)
- [INS protein co-treated with Dexamethasone co-treated with 1-Methyl-3-isobutylxanthine co-treated with Indomethacin co-treated with bisphenol F] results in increased expression of PIR mRNA (PMID 28628672)
- [INS protein co-treated with Dexamethasone co-treated with 1-Methyl-3-isobutylxanthine co-treated with Indomethacin co-treated with bisphenol F] results in increased expression of PKM mRNA (PMID 28628672)
- [INS protein co-treated with Dexamethasone co-treated with 1-Methyl-3-isobutylxanthine co-treated with Indomethacin co-treated with bisphenol F] results in increased expression of PLAAT3 mRNA (PMID 28628672)
- [INS protein co-treated with Dexamethasone co-treated with 1-Methyl-3-isobutylxanthine co-treated with Indomethacin co-treated with bisphenol F] results in increased expression of PLAAT4 mRNA (PMID 28628672)
- [INS protein co-treated with Dexamethasone co-treated with 1-Methyl-3-isobutylxanthine co-treated with Indomethacin co-treated with bisphenol F] results in increased expression of PLAU mRNA (PMID 28628672)
- [INS protein co-treated with Dexamethasone co-treated with 1-Methyl-3-isobutylxanthine co-treated with Indomethacin co-treated with bisphenol F] results in increased expression of PLBD2 mRNA (PMID 28628672)
- [INS protein co-treated with Dexamethasone co-treated with 1-Methyl-3-isobutylxanthine co-treated with Indomethacin co-treated with bisphenol F] results in increased expression of PLD3 mRNA (PMID 28628672)
- [INS protein co-treated with Dexamethasone co-treated with 1-Methyl-3-isobutylxanthine co-treated with Indomethacin co-treated with bisphenol F] results in increased expression of PLEKHA5 mRNA (PMID 28628672)
- [INS protein co-treated with Dexamethasone co-treated with 1-Methyl-3-isobutylxanthine co-treated with Indomethacin co-treated with bisphenol F] results in increased expression of PLEKHF1 mRNA (PMID 28628672)
- [INS protein co-treated with Dexamethasone co-treated with 1-Methyl-3-isobutylxanthine co-treated with Indomethacin co-treated with bisphenol F] results in increased expression of PLPPR2 mRNA (PMID 28628672)
- [INS protein co-treated with Dexamethasone co-treated with 1-Methyl-3-isobutylxanthine co-treated with Indomethacin co-treated with bisphenol F] results in increased expression of PNRC2 mRNA (PMID 28628672)
- [INS protein co-treated with Dexamethasone co-treated with 1-Methyl-3-isobutylxanthine co-treated with Indomethacin co-treated with bisphenol F] results in increased expression of POGLUT1 mRNA (PMID 28628672)
- [INS protein co-treated with Dexamethasone co-treated with 1-Methyl-3-isobutylxanthine co-treated with Indomethacin co-treated with bisphenol F] results in increased expression of POGLUT2 mRNA (PMID 28628672)
- [INS protein co-treated with Dexamethasone co-treated with 1-Methyl-3-isobutylxanthine co-treated with Indomethacin co-treated with bisphenol F] results in increased expression of POGZ mRNA (PMID 28628672)
- [INS protein co-treated with Dexamethasone co-treated with 1-Methyl-3-isobutylxanthine co-treated with Indomethacin co-treated with bisphenol F] results in increased expression of POLA1 mRNA (PMID 28628672)
- [INS protein co-treated with Dexamethasone co-treated with 1-Methyl-3-isobutylxanthine co-treated with Indomethacin co-treated with bisphenol F] results in increased expression of POLD3 mRNA (PMID 28628672)
- [INS protein co-treated with Dexamethasone co-treated with 1-Methyl-3-isobutylxanthine co-treated with Indomethacin co-treated with bisphenol F] results in increased expression of POLR2I mRNA (PMID 28628672)
- [INS protein co-treated with Dexamethasone co-treated with 1-Methyl-3-isobutylxanthine co-treated with Indomethacin co-treated with bisphenol F] results in increased expression of POLR2J2 mRNA (PMID 28628672)
- [INS protein co-treated with Dexamethasone co-treated with 1-Methyl-3-isobutylxanthine co-treated with Indomethacin co-treated with bisphenol F] results in increased expression of POLR3GL mRNA (PMID 28628672)
- [INS protein co-treated with Dexamethasone co-treated with 1-Methyl-3-isobutylxanthine co-treated with Indomethacin co-treated with bisphenol F] results in increased expression of POMGNT2 mRNA (PMID 28628672)
- [INS protein co-treated with Dexamethasone co-treated with 1-Methyl-3-isobutylxanthine co-treated with Indomethacin co-treated with bisphenol F] results in increased expression of PPIC mRNA (PMID 28628672)
- [INS protein co-treated with Dexamethasone co-treated with 1-Methyl-3-isobutylxanthine co-treated with Indomethacin co-treated with bisphenol F] results in increased expression of PPM1D mRNA (PMID 28628672)
- [INS protein co-treated with Dexamethasone co-treated with 1-Methyl-3-isobutylxanthine co-treated with Indomethacin co-treated with bisphenol F] results in increased expression of PPM1M mRNA (PMID 28628672)
- [INS protein co-treated with Dexamethasone co-treated with 1-Methyl-3-isobutylxanthine co-treated with Indomethacin co-treated with bisphenol F] results in increased expression of PPP1R14B mRNA (PMID 28628672)
- [INS protein co-treated with Dexamethasone co-treated with 1-Methyl-3-isobutylxanthine co-treated with Indomethacin co-treated with bisphenol F] results in increased expression of PPP1R18 mRNA (PMID 28628672)
- [INS protein co-treated with Dexamethasone co-treated with 1-Methyl-3-isobutylxanthine co-treated with Indomethacin co-treated with bisphenol F] results in increased expression of PPP1R2 mRNA (PMID 28628672)
- [INS protein co-treated with Dexamethasone co-treated with 1-Methyl-3-isobutylxanthine co-treated with Indomethacin co-treated with bisphenol F] results in increased expression of PRDM11 mRNA (PMID 28628672)
- [INS protein co-treated with Dexamethasone co-treated with 1-Methyl-3-isobutylxanthine co-treated with Indomethacin co-treated with bisphenol F] results in increased expression of PRICKLE2 mRNA (PMID 28628672)
- [INS protein co-treated with Dexamethasone co-treated with 1-Methyl-3-isobutylxanthine co-treated with Indomethacin co-treated with bisphenol F] results in increased expression of PRIM2 mRNA (PMID 28628672)
- [INS protein co-treated with Dexamethasone co-treated with 1-Methyl-3-isobutylxanthine co-treated with Indomethacin co-treated with bisphenol F] results in increased expression of PRKG1 mRNA (PMID 28628672)
- [INS protein co-treated with Dexamethasone co-treated with 1-Methyl-3-isobutylxanthine co-treated with Indomethacin co-treated with bisphenol F] results in increased expression of PROCR mRNA (PMID 28628672)
- [INS protein co-treated with Dexamethasone co-treated with 1-Methyl-3-isobutylxanthine co-treated with Indomethacin co-treated with bisphenol F] results in increased expression of PRPF40B mRNA (PMID 28628672)
- [INS protein co-treated with Dexamethasone co-treated with 1-Methyl-3-isobutylxanthine co-treated with Indomethacin co-treated with bisphenol F] results in increased expression of PSKH1 mRNA (PMID 28628672)
- [INS protein co-treated with Dexamethasone co-treated with 1-Methyl-3-isobutylxanthine co-treated with Indomethacin co-treated with bisphenol F] results in increased expression of PSMA1 mRNA (PMID 28628672)
- [INS protein co-treated with Dexamethasone co-treated with 1-Methyl-3-isobutylxanthine co-treated with Indomethacin co-treated with bisphenol F] results in increased expression of PSMA2 mRNA (PMID 28628672)
- [INS protein co-treated with Dexamethasone co-treated with 1-Methyl-3-isobutylxanthine co-treated with Indomethacin co-treated with bisphenol F] results in increased expression of PSMB1 mRNA (PMID 28628672)
- [INS protein co-treated with Dexamethasone co-treated with 1-Methyl-3-isobutylxanthine co-treated with Indomethacin co-treated with bisphenol F] results in increased expression of PSMD7 mRNA (PMID 28628672)
- [INS protein co-treated with Dexamethasone co-treated with 1-Methyl-3-isobutylxanthine co-treated with Indomethacin co-treated with bisphenol F] results in increased expression of PTBP3 mRNA (PMID 28628672)
- [INS protein co-treated with Dexamethasone co-treated with 1-Methyl-3-isobutylxanthine co-treated with Indomethacin co-treated with bisphenol F] results in increased expression of PTEN mRNA (PMID 28628672)
- [INS protein co-treated with Dexamethasone co-treated with 1-Methyl-3-isobutylxanthine co-treated with Indomethacin co-treated with bisphenol F] results in increased expression of PTGIR mRNA (PMID 28628672)
- [INS protein co-treated with Dexamethasone co-treated with 1-Methyl-3-isobutylxanthine co-treated with Indomethacin co-treated with bisphenol F] results in increased expression of PTMA mRNA (PMID 28628672)
- [INS protein co-treated with Dexamethasone co-treated with 1-Methyl-3-isobutylxanthine co-treated with Indomethacin co-treated with bisphenol F] results in increased expression of PTPN18 mRNA (PMID 28628672)
- [INS protein co-treated with Dexamethasone co-treated with 1-Methyl-3-isobutylxanthine co-treated with Indomethacin co-treated with bisphenol F] results in increased expression of PUM2 mRNA (PMID 28628672)
- [INS protein co-treated with Dexamethasone co-treated with 1-Methyl-3-isobutylxanthine co-treated with Indomethacin co-treated with bisphenol F] results in increased expression of PUM3 mRNA (PMID 28628672)
- [INS protein co-treated with Dexamethasone co-treated with 1-Methyl-3-isobutylxanthine co-treated with Indomethacin co-treated with bisphenol F] results in increased expression of PXYLP1 mRNA (PMID 28628672)
- [INS protein co-treated with Dexamethasone co-treated with 1-Methyl-3-isobutylxanthine co-treated with Indomethacin co-treated with bisphenol F] results in increased expression of R3HDM2 mRNA (PMID 28628672)
- [INS protein co-treated with Dexamethasone co-treated with 1-Methyl-3-isobutylxanthine co-treated with Indomethacin co-treated with bisphenol F] results in increased expression of RAB4B mRNA (PMID 28628672)
- [INS protein co-treated with Dexamethasone co-treated with 1-Methyl-3-isobutylxanthine co-treated with Indomethacin co-treated with bisphenol F] results in increased expression of RAB5B mRNA (PMID 28628672)
- [INS protein co-treated with Dexamethasone co-treated with 1-Methyl-3-isobutylxanthine co-treated with Indomethacin co-treated with bisphenol F] results in increased expression of RAB6A mRNA (PMID 28628672)
- [INS protein co-treated with Dexamethasone co-treated with 1-Methyl-3-isobutylxanthine co-treated with Indomethacin co-treated with bisphenol F] results in increased expression of RABL2A mRNA (PMID 28628672)
- [INS protein co-treated with Dexamethasone co-treated with 1-Methyl-3-isobutylxanthine co-treated with Indomethacin co-treated with bisphenol F] results in increased expression of RALBP1 mRNA (PMID 28628672)
- [INS protein co-treated with Dexamethasone co-treated with 1-Methyl-3-isobutylxanthine co-treated with Indomethacin co-treated with bisphenol F] results in increased expression of RARA mRNA (PMID 28628672)
- [INS protein co-treated with Dexamethasone co-treated with 1-Methyl-3-isobutylxanthine co-treated with Indomethacin co-treated with bisphenol F] results in increased expression of RASAL1 mRNA (PMID 28628672)
- [INS protein co-treated with Dexamethasone co-treated with 1-Methyl-3-isobutylxanthine co-treated with Indomethacin co-treated with bisphenol F] results in increased expression of RASD1 mRNA (PMID 28628672)
- [INS protein co-treated with Dexamethasone co-treated with 1-Methyl-3-isobutylxanthine co-treated with Indomethacin co-treated with bisphenol F] results in increased expression of RASL11A mRNA (PMID 28628672)
- [INS protein co-treated with Dexamethasone co-treated with 1-Methyl-3-isobutylxanthine co-treated with Indomethacin co-treated with bisphenol F] results in increased expression of RASSF4 mRNA (PMID 28628672)
- [INS protein co-treated with Dexamethasone co-treated with 1-Methyl-3-isobutylxanthine co-treated with Indomethacin co-treated with bisphenol F] results in increased expression of RBBP4 mRNA (PMID 28628672)
- [INS protein co-treated with Dexamethasone co-treated with 1-Methyl-3-isobutylxanthine co-treated with Indomethacin co-treated with bisphenol F] results in increased expression of RBCK1 mRNA (PMID 28628672)
- [INS protein co-treated with Dexamethasone co-treated with 1-Methyl-3-isobutylxanthine co-treated with Indomethacin co-treated with bisphenol F] results in increased expression of RBM45 mRNA (PMID 28628672)
- [INS protein co-treated with Dexamethasone co-treated with 1-Methyl-3-isobutylxanthine co-treated with Indomethacin co-treated with bisphenol F] results in increased expression of RBPMS mRNA (PMID 28628672)
- [INS protein co-treated with Dexamethasone co-treated with 1-Methyl-3-isobutylxanthine co-treated with Indomethacin co-treated with bisphenol F] results in increased expression of RCOR3 mRNA (PMID 28628672)
- [INS protein co-treated with Dexamethasone co-treated with 1-Methyl-3-isobutylxanthine co-treated with Indomethacin co-treated with bisphenol F] results in increased expression of RECK mRNA (PMID 28628672)
- [INS protein co-treated with Dexamethasone co-treated with 1-Methyl-3-isobutylxanthine co-treated with Indomethacin co-treated with bisphenol F] results in increased expression of RETNLB mRNA (PMID 28628672)
- [INS protein co-treated with Dexamethasone co-treated with 1-Methyl-3-isobutylxanthine co-treated with Indomethacin co-treated with bisphenol F] results in increased expression of REX1BD mRNA (PMID 28628672)
- [INS protein co-treated with Dexamethasone co-treated with 1-Methyl-3-isobutylxanthine co-treated with Indomethacin co-treated with bisphenol F] results in increased expression of RFESD mRNA (PMID 28628672)
- [INS protein co-treated with Dexamethasone co-treated with 1-Methyl-3-isobutylxanthine co-treated with Indomethacin co-treated with bisphenol F] results in increased expression of RFFL mRNA (PMID 28628672)
- [INS protein co-treated with Dexamethasone co-treated with 1-Methyl-3-isobutylxanthine co-treated with Indomethacin co-treated with bisphenol F] results in increased expression of RFNG mRNA (PMID 28628672)
- [INS protein co-treated with Dexamethasone co-treated with 1-Methyl-3-isobutylxanthine co-treated with Indomethacin co-treated with bisphenol F] results in increased expression of RGMA mRNA (PMID 28628672)
- [INS protein co-treated with Dexamethasone co-treated with 1-Methyl-3-isobutylxanthine co-treated with Indomethacin co-treated with bisphenol F] results in increased expression of RGPD6 mRNA (PMID 28628672)
- [INS protein co-treated with Dexamethasone co-treated with 1-Methyl-3-isobutylxanthine co-treated with Indomethacin co-treated with bisphenol F] results in increased expression of RHOA mRNA (PMID 28628672)
- [INS protein co-treated with Dexamethasone co-treated with 1-Methyl-3-isobutylxanthine co-treated with Indomethacin co-treated with bisphenol F] results in increased expression of RIOK2 mRNA (PMID 28628672)
